Type: synthetic organic, approved drug

Targets:
1. β1-adrenoceptor [ADRB1] (antagonist; pKi 7.0; human; PMID 27451411, 41485077)
2. β2-adrenoceptor [ADRB2] (antagonist; pKi 4.7-5.0; human; PMID 27451411, 41485077)

Ligand: landiolol